Regulon: LldR regulon
Species: Pseudomonas mendocina ymp
Database: RegPrecise 3
Biological process: Lactate utilization
Effector: L-lactate
Regulator family: GntR/Others
Regulator locus tag: Pmen_3633
Regulog: LldR - Pseudomonadaceae
Regulator type: Transcription factor
Regulation mode: repressor
Size: 4 genes in 2 operons
Method: comparative genomics reconstruction; positions are relative to the first gene's start codon

Regulated operons:
Operon lldR
  Sites: AATTGGTAATACCAATT at -175 (score 6.3); GTCTGGTCAAACCAATG at -29 (score 3.9)
  lldR (Pmen_3633): Lactate-responsive regulator LldR in Enterobacteria, GntR family
Operon lldP-lldD-dld
  Sites: CATTGGTTTGACCAGAC at -285 (score 3.6); AATTGGTATTACCAATT at -139 (score 6.4)
  lldP (Pmen_3634): L-lactate permease
  lldD (Pmen_3635): L-lactate dehydrogenase (EC 1.1.2.3)
  dld (Pmen_3636): D-Lactate dehydrogenase (EC 1.1.2.5)
